Pathway figure: Intracellular and intercellular signaling and cellular dynamics in bone healing and bone remodeling
Paper: Multiscale Modeling in the Clinic: Drug Design and Development. Colleen E. Clancy, et al. Ann Biomed Eng. ;44(9):2591-2610. PMC4983472, F5
Candidate Homo sapiens genes, from OCR of the figure and alias matching: BMP2, SMAD2, SMAD3, CTNNB1, SMAD5, SMAD1, RUNX2, MSC, PTH

Caption: Schematic illustration of intracellular and intercellular signaling and cellular dynamics in bone healing and bone remodeling. Bone regeneration or bone remodeling involves bone resorption by osteoclasts (OC) and the following bone formation by osteoblasts (OB) within basic multi-cellular units (BMU). Three cytokines were considered: TGFβ, Wnt and BMP2. Intracellular signaling pathway consists of Smad2/3, Smad1/5, β-Catenin, and Runx2 and Osx. Runx2 can promote the differentiation of mesenchymal stem cells (MSCs) into pre-osteoblasts (OBp) and can inhibit the differentiation of pre-osteoblasts into active osteoblasts (OBa). Osx also play a promoting role in the later stage of osteoblastic lineage which interacts with osteoclastic lineage through intercellular signaling pathway RANK-RANKL-OPG.
